caiF
Escherichia coli K-12 MG1655, RegulonDB 14.5

Location: 34300-34695, forward strand
Promoter sequences: the transcription start is the capital letter

Genes in order:
1. caiF (b0034): DNA-binding transcriptional activator CaiF

Transcription units:
- caiF, from promoter caiFp (sigma70), start -82 from caiF, sequence gatgacataagcaggatttagctcacacttatcgacggtgaagttgcatactatcgatatAtccacaattttaatatggcc; activated by FNR, CRP-cyclic-AMP; repressed by H-NS, NarL-phosphorylated. Strong evidence, PMID 8631699.
